Compound: [Isocitrate dehydrogenase (NADP+)] phosphate
KEGG compound C04564

Properties:
- Formula: C4H7N2O6PR2

Reactions:
- ATP + [Isocitrate dehydrogenase (NADP+)] <=> ADP + [Isocitrate dehydrogenase (NADP+)] phosphate (R04401, EC 2.7.11.5)

Comment:
- Generic compound in reaction hierarchy

Cross-references:
- PubChem: 7167
